Curated chemical-gene interactions, Comparative Toxicogenomics Database (part 2 of 2)
Organism: Rattus norvegicus

- the compound inhibits the reaction [Blood Glucose results in increased positive regulation of insulin secretion involved in cellular response to glucose stimulus], in Pancreas (PMID 21183729)
- the compound results in increased positive regulation of membrane depolarization, in Middle Cerebral Artery (PMID 27789734)
- N-(2-cyclohexyloxy-4-nitrophenyl)methanesulfonamide inhibits the reaction [the compound results in increased positive regulation of prostaglandin biosynthetic process], in Aorta, Myocytes, Smooth Muscle (PMID 21262218)
- the compound results in increased positive regulation of prostaglandin biosynthetic process, in Aorta, Myocytes, Smooth Muscle (PMID 21262218)
- sarpogrelate inhibits the reaction [the compound results in increased positive regulation of triglyceride biosynthetic process], in Liver (PMID 27133527)
- the compound results in increased positive regulation of triglyceride biosynthetic process, in Liver (PMID 27133527)
- Ozone promotes the reaction [the compound results in increased positive regulation of vasoconstriction], in Coronary Vessels (PMID 25962394)
- the compound results in increased positive regulation of vasoconstriction, in Coronary Vessels (PMID 25962394)
- the compound results in increased positive regulation of vasoconstriction, in Middle Cerebral Artery (PMID 27789734)
- the compound results in increased positive regulation of vasoconstriction, in Pulmonary Artery (PMID 30689673)
- the compound results in decreased positive regulation of voltage-gated potassium channel activity, in Middle Cerebral Artery, Myocytes, Smooth Muscle, Cells, Cultured (PMID 27789734)
- [the compound results in increased susceptibility to 4-Aminopyridine] which results in decreased positive regulation of voltage-gated potassium channel activity, in Middle Cerebral Artery, Myocytes, Smooth Muscle, Cells, Cultured (PMID 27789734)
- the compound results in increased regulation of blood pressure, in Arteries (PMID 7252851)
- Chlorpromazine inhibits the reaction [the compound affects regulation of membrane potential], in Olfactory Pathways, Interneurons (PMID 7513386)
- Clozapine inhibits the reaction [the compound affects regulation of membrane potential], in Olfactory Pathways, Interneurons (PMID 7513386)
- Haloperidol inhibits the reaction [the compound affects regulation of membrane potential], in Olfactory Pathways, Interneurons (PMID 7513386)
- Risperidone inhibits the reaction [the compound affects regulation of membrane potential], in Olfactory Pathways, Interneurons (PMID 7513386)
- the compound affects regulation of membrane potential, in Olfactory Pathways, Interneurons (PMID 7513386)
- [Acyclovir results in decreased serotonin catabolic process] which results in increased abundance of the compound, in Prosencephalon (PMID 18665439)
- [amitraz results in decreased serotonin catabolic process] which results in increased abundance of the compound, in Prefrontal Cortex (PMID 28463726)
- [amitraz results in decreased serotonin catabolic process] which results in increased abundance of the compound, in Corpus Striatum (PMID 28463726)
- [amitraz results in decreased serotonin catabolic process] which results in increased abundance of the compound, in Hippocampus (PMID 28463726)
- Tamoxifen inhibits the reaction [[amitraz results in decreased serotonin catabolic process] which results in increased abundance of the compound], in Prefrontal Cortex (PMID 28463726)
- Tamoxifen inhibits the reaction [[amitraz results in decreased serotonin catabolic process] which results in increased abundance of the compound], in Corpus Striatum (PMID 28463726)
- Tamoxifen inhibits the reaction [[amitraz results in decreased serotonin catabolic process] which results in increased abundance of the compound], in Hippocampus (PMID 28463726)
- [Tamoxifen results in increased serotonin catabolic process] which results in decreased abundance of the compound, in Prefrontal Cortex (PMID 28463726)
- [Tamoxifen results in increased serotonin catabolic process] which results in decreased abundance of the compound, in Corpus Striatum (PMID 28463726)
- [Tamoxifen results in increased serotonin catabolic process] which results in decreased abundance of the compound, in Hippocampus (PMID 28463726)
- [6-hydroxy-5-((p- sulfophenyl)azo)-2-naphthalenesulfonic acid disodium salt affects serotonin metabolic process] which results in decreased abundance of the compound, in Hippocampus (PMID 38489857)
- Acetylcysteine inhibits the reaction [[Fenitrothion results in increased serotonin metabolic process] which results in increased abundance of the compound], in Brain (PMID 31173782)
- [Air Pollutants, Occupational results in increased serotonin metabolic process] which affects the abundance of the compound, in Hippocampus (PMID 33141058)
- [Air Pollutants, Occupational results in increased serotonin metabolic process] which results in decreased abundance of the compound, in Olfactory Bulb (PMID 33141058)
- [Air Pollutants, Occupational results in increased serotonin metabolic process] which results in increased abundance of the compound, in Corpus Striatum (PMID 33141058)
- [Air Pollutants, Occupational results in increased serotonin metabolic process] which results in increased abundance of the compound, in Cerebellum (PMID 33141058)
- [Amoxicillin affects serotonin metabolic process] which results in decreased abundance of the compound, in Brain (PMID 26429924)
- astragaloside A affects the reaction [[bisphenol A affects serotonin metabolic process] which results in decreased abundance of the compound], in Hippocampus (PMID 33666843)
- astragaloside A affects the reaction [[bisphenol A affects serotonin metabolic process] which results in increased abundance of the compound], in Prefrontal Cortex (PMID 33666843)
- astragaloside A inhibits the reaction [[bisphenol A affects serotonin metabolic process] which results in increased abundance of the compound], in Corpus Striatum (PMID 33666843)
- [bisphenol A affects serotonin metabolic process] which affects the abundance of the compound, in Brain (PMID 34505250)
- [bisphenol A affects serotonin metabolic process] which results in decreased abundance of the compound, in Hippocampus (PMID 33666843, 39617347)
- [bisphenol A affects serotonin metabolic process] which results in increased abundance of the compound, in Prefrontal Cortex (PMID 33666843, 39617347)
- [bisphenol A affects serotonin metabolic process] which results in increased abundance of the compound, in Corpus Striatum (PMID 33666843)
- [[boldenone undecylenate results in increased abundance of boldenone] which affects serotonin metabolic process] which results in decreased abundance of the compound, in Prefrontal Cortex (PMID 34719837)
- [Cannabidiol affects serotonin metabolic process] which results in increased abundance of the compound, in Hippocampus (PMID 31941059, 37927177)
- [Cannabidiol affects serotonin metabolic process] which results in increased abundance of the compound, in Cerebral Cortex (PMID 37927177)
- [Cannabidiol affects serotonin metabolic process] which results in increased abundance of the compound, in Cerebellum (PMID 37927177)
- carbidopa, levodopa drug combination inhibits the reaction [[Rotenone affects serotonin metabolic process] which results in decreased abundance of the compound], in Brain (PMID 34042043)
- carboxymethyl-chitosan inhibits the reaction [[titanium dioxide results in increased serotonin metabolic process] which results in decreased abundance of the compound], in Brain (PMID 34874108)
- cerebrolysin inhibits the reaction [[Reserpine affects serotonin metabolic process] which results in decreased abundance of the compound], in Cerebral Cortex (PMID 33279466)
- cerebrolysin inhibits the reaction [[Reserpine affects serotonin metabolic process] which results in decreased abundance of the compound], in Hippocampus (PMID 33279466)
- [chan su affects serotonin metabolic process] which results in decreased abundance of the compound, in Brain (PMID 27013094)
- Chloroquine inhibits the reaction [Venlafaxine Hydrochloride inhibits the reaction [[Rotenone affects serotonin metabolic process] which results in decreased abundance of the compound]], in Hippocampus (PMID 35104487)
- [Chlorpyrifos affects serotonin metabolic process] which results in decreased abundance of the compound, in Brain (PMID 32006337)
- Chlorpyrifos promotes the reaction [[cypermethrin affects serotonin metabolic process] which results in decreased abundance of the compound], in Brain (PMID 32006337)
- [cobaltous chloride results in increased serotonin metabolic process] which results in decreased abundance of the compound, in Hippocampus (PMID 30551423)
- Curcumin inhibits the reaction [[[boldenone undecylenate results in increased abundance of boldenone] which affects serotonin metabolic process] which results in decreased abundance of the compound], in Prefrontal Cortex (PMID 34719837)
- Curcumin inhibits the reaction [[Rotenone affects serotonin metabolic process] which results in decreased abundance of the compound], in Brain (PMID 34042043)
- [cyhalothrin affects serotonin metabolic process] which results in decreased abundance of the compound, in Corpus Striatum (PMID 36126889)
- [cyhalothrin affects serotonin metabolic process] which results in decreased abundance of the compound, in Hippocampus (PMID 36126889)
- [cyhalothrin affects serotonin metabolic process] which results in decreased abundance of the compound, in Prefrontal Cortex (PMID 36126889)
- [cyhalothrin affects serotonin metabolic process] which results in decreased abundance of the compound, in Hypothalamus (PMID 36126889)
- [cyhalothrin affects serotonin metabolic process] which results in decreased abundance of the compound, in Mesencephalon (PMID 36126889)
- [cyhalothrin affects serotonin metabolic process] which results in decreased abundance of the compound metabolite, in Corpus Striatum (PMID 36126889)
- [cyhalothrin affects serotonin metabolic process] which results in decreased abundance of the compound metabolite, in Hippocampus (PMID 36126889)
- [cyhalothrin affects serotonin metabolic process] which results in decreased abundance of the compound metabolite, in Prefrontal Cortex (PMID 36126889)
- [cyhalothrin affects serotonin metabolic process] which results in decreased abundance of the compound metabolite, in Hypothalamus (PMID 36126889)
- [cyhalothrin affects serotonin metabolic process] which results in decreased abundance of the compound metabolite, in Mesencephalon (PMID 36126889)
- [[cyhalothrin affects serotonin metabolic process] which results in decreased abundance of the compound metabolite] which results in decreased abundance of Hydroxyindoleacetic Acid, in Corpus Striatum (PMID 36126889)
- [[cyhalothrin affects serotonin metabolic process] which results in decreased abundance of the compound metabolite] which results in decreased abundance of Hydroxyindoleacetic Acid, in Hippocampus (PMID 36126889)
- [[cyhalothrin affects serotonin metabolic process] which results in decreased abundance of the compound metabolite] which results in decreased abundance of Hydroxyindoleacetic Acid, in Prefrontal Cortex (PMID 36126889)
- [[cyhalothrin affects serotonin metabolic process] which results in decreased abundance of the compound metabolite] which results in decreased abundance of Hydroxyindoleacetic Acid, in Hypothalamus (PMID 36126889)
- [[cyhalothrin affects serotonin metabolic process] which results in decreased abundance of the compound metabolite] which results in decreased abundance of Hydroxyindoleacetic Acid, in Mesencephalon (PMID 36126889)
- [cypermethrin affects serotonin metabolic process] which results in decreased abundance of the compound, in Brain (PMID 32006337)
- cypermethrin promotes the reaction [[Chlorpyrifos affects serotonin metabolic process] which results in decreased abundance of the compound], in Brain (PMID 32006337)
- [daidzein affects serotonin metabolic process] which results in increased abundance of the compound, in Plasma (PMID 39954026)
- [Dietary Fats results in increased serotonin metabolic process] which results in decreased abundance of the compound, in Mesencephalon (PMID 19616088)
- [Erythrosine affects serotonin metabolic process] which results in decreased abundance of the compound, in Pons, Hippocampus, Hypothalamus (PMID 19264092)
- Erythrosine inhibits the reaction [[Pargyline affects serotonin metabolic process] which results in increased abundance of the compound], in Pons, Hippocampus, Hypothalamus (PMID 19264092)
- [Fenitrothion affects serotonin metabolic process] which results in increased abundance of the compound, in Fetus, Brain (PMID 32034696)
- [Fenitrothion results in increased serotonin metabolic process] which results in increased abundance of the compound, in Brain (PMID 31173782)
- [Fluoxetine affects serotonin metabolic process] which results in increased abundance of the compound, in Neocortex (PMID 26348076)
- [Fluoxetine affects serotonin metabolic process] which results in increased abundance of the compound, in Hippocampus (PMID 26348076)
- [Fluoxetine affects serotonin metabolic process] which results in increased abundance of the compound, in Ovary (PMID 26746107)
- [Fluoxetine affects serotonin metabolic process] which results in increased abundance of the compound, in Pituitary Gland (PMID 26746107)
- Fluoxetine inhibits the reaction [[Reserpine affects serotonin metabolic process] which results in decreased abundance of the compound], in Cerebral Cortex (PMID 33279466)
- Fluoxetine inhibits the reaction [[Reserpine affects serotonin metabolic process] which results in decreased abundance of the compound], in Hippocampus (PMID 33279466)
- Grape Seed Proanthocyanidins inhibits the reaction [[bisphenol A affects serotonin metabolic process] which affects the abundance of the compound], in Brain (PMID 34505250)
- [MDMB-4en-PINACA affects serotonin metabolic process] which results in decreased abundance of the compound, in Brain (PMID 36528081)
- [Methotrexate affects serotonin metabolic process] which results in decreased abundance of the compound, in Cerebral Cortex (PMID 37927177)
- [Methotrexate affects serotonin metabolic process] which results in decreased abundance of the compound, in Hippocampus (PMID 37927177)
- [Methotrexate affects serotonin metabolic process] which results in decreased abundance of the compound, in Cerebellum (PMID 37927177)
- [[Methotrexate co-treated with Cannabidiol] affects serotonin metabolic process] which results in increased abundance of the compound, in Cerebral Cortex (PMID 37927177)
- [[Methotrexate co-treated with Cannabidiol] affects serotonin metabolic process] which results in increased abundance of the compound, in Hippocampus (PMID 37927177)
- [[Methotrexate co-treated with Cannabidiol] affects serotonin metabolic process] which results in increased abundance of the compound, in Cerebellum (PMID 37927177)
- [Nitroglycerin affects serotonin metabolic process] which results in decreased abundance of the compound, in Serum (PMID 36924863)
- [Parathion affects serotonin metabolic process] which results in decreased abundance of the compound, in Pineal Gland (PMID 10685507)
- [Parathion results in increased serotonin metabolic process] which results in decreased abundance of the compound, in Neocortex (PMID 19616088)
- [Parathion results in increased serotonin metabolic process] which results in decreased abundance of the compound, in Mesencephalon (PMID 19616088)
- [Parathion results in increased serotonin metabolic process] which results in decreased abundance of the compound, in Brain Stem (PMID 19616088)
- [p-Chloroamphetamine affects serotonin metabolic process] which affects the abundance of the compound, in Ovary (PMID 35460820)
- [p-Chloroamphetamine affects serotonin metabolic process] which results in decreased abundance of the compound, in Hypothalamus (PMID 35460820)
- Plant Extracts inhibits the reaction [[cobaltous chloride results in increased serotonin metabolic process] which results in decreased abundance of the compound], in Hippocampus (PMID 30551423)
- [Plant Extracts results in increased serotonin metabolic process] which results in increased abundance of the compound, in Brain (PMID 30551423)
- Propranolol inhibits the reaction [[Parathion affects serotonin metabolic process] which results in decreased abundance of the compound], in Pineal Gland (PMID 10685507)
- Quercetin inhibits the reaction [[Fenitrothion affects serotonin metabolic process] which results in increased abundance of the compound], in Fetus, Brain (PMID 32034696)
- [Reserpine affects serotonin metabolic process] which results in decreased abundance of the compound, in Cerebral Cortex (PMID 28212939, 33279466)
- [Reserpine affects serotonin metabolic process] which results in decreased abundance of the compound, in Hippocampus (PMID 28212939, 33279466)
- rizatriptan inhibits the reaction [[Nitroglycerin affects serotonin metabolic process] which results in decreased abundance of the compound], in Serum (PMID 36924863)
- [Rotenone affects serotonin metabolic process] which results in decreased abundance of the compound, in Brain (PMID 34042043)
- [Rotenone affects serotonin metabolic process] which results in decreased abundance of the compound, in Hippocampus (PMID 35104487)
- Saponins affects the reaction [[bisphenol A affects serotonin metabolic process] which results in decreased abundance of the compound], in Hippocampus (PMID 33666843)
- Saponins affects the reaction [[bisphenol A affects serotonin metabolic process] which results in increased abundance of the compound], in Prefrontal Cortex (PMID 33666843)
- [Tartrazine affects serotonin metabolic process] which results in decreased abundance of the compound, in Brain (PMID 26190785)
- [titanium dioxide results in increased serotonin metabolic process] which results in decreased abundance of the compound, in Brain (PMID 34874108)
- [Tramadol affects serotonin metabolic process] which results in increased abundance of the compound, in Brain (PMID 27641627)
- Venlafaxine Hydrochloride inhibits the reaction [[Rotenone affects serotonin metabolic process] which results in decreased abundance of the compound], in Hippocampus (PMID 35104487)
- yufengningxin inhibits the reaction [[Nitroglycerin affects serotonin metabolic process] which results in decreased abundance of the compound], in Serum (PMID 36924863)
- ZM 241385 inhibits the reaction [[Rotenone affects serotonin metabolic process] which results in decreased abundance of the compound], in Brain (PMID 34042043)
- astragaloside VI affects the reaction [[Corticosterone affects serotonin secretion, neurotransmission] which affects the secretion of the compound], in Brain (PMID 36559001)
- astragaloside VI inhibits the reaction [[Corticosterone results in decreased serotonin secretion, neurotransmission] which results in decreased secretion of the compound], in PC12 Cells (PMID 36559001)
- caffeic acid inhibits the reaction [the compound results in increased smooth muscle contraction], in Aorta (PMID 32991861)
- caffeic acid inhibits the reaction [the compound results in increased smooth muscle contraction], in Uterus (PMID 32991861)
- the compound results in increased smooth muscle contraction, in Aorta (PMID 32991861)
- the compound results in increased smooth muscle contraction, in Uterus (PMID 32991861)
- [nonylphenol affects tryptophan metabolic process] which affects the abundance of the compound, in Urine (PMID 29641977)
- [nonylphenol affects tryptophan metabolic process] which results in decreased abundance of the compound, in Ovary (PMID 29641977)
- [nonylphenol affects tryptophan metabolic process] which results in increased abundance of the compound, in Serum (PMID 29641977)
- citral inhibits the reaction [the compound results in increased uterine smooth muscle contraction], in Uterus (PMID 30447181)
- Limonene inhibits the reaction [the compound results in increased uterine smooth muscle contraction], in Uterus (PMID 30447181)
- Oils, Volatile inhibits the reaction [the compound results in increased uterine smooth muscle contraction], in Uterus (PMID 30447181)
- the compound results in increased uterine smooth muscle contraction, in Uterus (PMID 30447181)
- Cadmium inhibits the reaction [[Halothane co-treated with Oxygen deficiency] inhibits the reaction [the compound results in increased vasoconstriction]], in Pulmonary Artery (PMID 11736687)
- [Calcium co-treated with Oxygen co-treated with Cadmium] promotes the reaction [the compound results in increased vasoconstriction], in Pulmonary Artery (PMID 11736687)
- [Calcium deficiency co-treated with Oxygen deficiency co-treated with Verapamil] promotes the reaction [the compound results in increased vasoconstriction], in Pulmonary Artery (PMID 11736687)
- Calcium deficiency inhibits the reaction [[Halothane co-treated with Oxygen deficiency] inhibits the reaction [the compound results in increased vasoconstriction]], in Pulmonary Artery (PMID 11736687)
- Calcium deficiency inhibits the reaction [Halothane inhibits the reaction [the compound results in increased vasoconstriction]], in Pulmonary Artery (PMID 11736687)
- Dinoprostone inhibits the reaction [the compound results in increased vasoconstriction], in Arteries (PMID 6382148)
- [Halothane co-treated with Oxygen deficiency] inhibits the reaction [the compound results in increased vasoconstriction], in Pulmonary Artery (PMID 11736687)
- Halothane inhibits the reaction [the compound results in increased vasoconstriction], in Pulmonary Artery (PMID 11736687)
- [Ketanserin binds to and results in decreased activity of HTR2A protein] inhibits the reaction [the compound results in increased vasoconstriction], in Brain, Basilar Artery (PMID 19783864)
- lomerizine inhibits the reaction [the compound results in increased vasoconstriction], in Brain, Basilar Artery (PMID 19783864)
- Mifepristone inhibits the reaction [the compound results in increased vasoconstriction], in Aorta, Thoracic (PMID 21757059)
- Nifedipine inhibits the reaction [the compound results in increased vasoconstriction], in Brain, Basilar Artery (PMID 19783864)
- Particulate Matter promotes the reaction [the compound results in increased vasoconstriction], in Mesenteric Arteries (PMID 31199065)
- SB 203580 inhibits the reaction [Particulate Matter promotes the reaction [the compound results in increased vasoconstriction]], in Mesenteric Arteries (PMID 31199065)
- the compound results in increased vasoconstriction, in Aorta, Thoracic (PMID 21757059)
- the compound results in increased vasoconstriction, in Arteries (PMID 2147865, 6382148)
- the compound results in increased vasoconstriction, in Pulmonary Artery (PMID 11736687)
- the compound results in increased vasoconstriction, in Mesenteric Arteries (PMID 31199065)
- the compound results in increased vasoconstriction, in Aorta (PMID 15770431)
- the compound results in increased vasoconstriction, in Brain, Basilar Artery (PMID 19783864)
- the compound results in increased vasoconstriction, in Arterioles (PMID 16196077)
- the compound results in increased vasoconstriction, in Carotid Arteries (PMID 2727987)
- the compound results in increased vasoconstriction, in Renal Artery (PMID 537246)
- Sertraline inhibits the reaction [the compound results in increased vasoconstriction], in Aorta (PMID 15770431)
- U 0126 inhibits the reaction [Particulate Matter promotes the reaction [the compound results in increased vasoconstriction]], in Mesenteric Arteries (PMID 31199065)
- Verapamil inhibits the reaction [[Halothane co-treated with Oxygen deficiency] inhibits the reaction [the compound results in increased vasoconstriction]], in Pulmonary Artery (PMID 11736687)
- Verapamil inhibits the reaction [Halothane inhibits the reaction [the compound results in increased vasoconstriction]], in Pulmonary Artery (PMID 11736687)
- Verapamil inhibits the reaction [the compound results in increased vasoconstriction], in Brain, Basilar Artery (PMID 19783864)

Compound: Serotonin (MeSH D012701)
